DEAF1 (Homo sapiens): relations recorded in Comparative Toxicogenomics Database
Gene-to-gene relations here were derived automatically, often by joining two papers through a shared chemical. They need not mean that one gene acts on the other.

DEAF1 is affected by 2,3,7,8-tetrachlorodibenzodioxine [PMID 19684285]; 2-methylcholine [PMID 21179406]; CGP 52608 [PMID 28238834]; Copper [PMID 20971185]; FR900359 [PMID 37730182]; N-methyl-N'-nitro-N-nitrosoguanidine [PMID 12634122]; all-trans-retinoic acid [PMID 33167477]; aristolochic acid A [PMID 33212167]; bisphenol A [PMID 31601247]; bortezomib [PMID 20977926]; caffeine [PMID 35688186]; cocaine [PMID 15009677, 16710320]; copper(II) sulfate [PMID 19549813]; coumarin [PMID 35688186]; cycloheximide [PMID 19684285]; cyclosporin A [PMID 25562108]; doxorubicin [PMID 29803840]; fulvestrant [PMID 31601247]; heroin [PMID 16710320]; nickel sulfate [PMID 16780908]; ozone [PMID 35430440]; sunitinib [PMID 31533062]; temozolomide [PMID 31758290]; valproic acid [PMID 29154799].
DEAF1 is in a complex with RORA.